RHEA:81963: mogroside IIE + UDP-alpha-D-glucose = mogroside IIIE + UDP + H(+)

Left side:
- mogroside IIE [Mogroside II-E]: CHEBI:145198; formula C42H72O14, charge 0; SMILES C[C@H](CC[C@@H](O[C@@H]1O[C@H](CO)[C@@H](O)[C@H](O)[C@H]1O)C(C)(C)O)[C@H]1CC[C@@]2(C)[C@@H]3CC=C4[C@@H](CC[C@H](O[C@@H]5O[C@H](CO)[C@@H](O)[C@H](O)[C@H]5O)C4(C)C)[C@]3(C)[C@H](O)C[C@]12C
- UDP-alpha-D-glucose [UDP-α-D-glucose(2−)]: CHEBI:58885; formula C15H22N2O17P2, charge -2; SMILES O=c1ccn([C@@H]2O[C@H](COP(=O)([O-])OP(=O)([O-])O[C@H]3O[C@H](CO)[C@@H](O)[C@H](O)[C@H]3O)[C@@H](O)[C@H]2O)c(=O)[nH]1
Right side:
- mogroside IIIE: CHEBI:232044; formula C48H82O19, charge 0; SMILES C[C@H](CC[C@@H](O[C@@H]1O[C@H](CO)[C@@H](O)[C@H](O)[C@H]1O[C@@H]1O[C@H](CO)[C@@H](O)[C@H](O)[C@H]1O)C(C)(C)O)[C@H]1CC[C@@]2(C)[C@@H]3CC=C4[C@@H](CC[C@H](O[C@@H]5O[C@H](CO)[C@@H](O)[C@H](O)[C@H]5O)C4(C)C)[C@]3(C)[C@H](O)C[C@]12C
- UDP [UDP(3−)]: CHEBI:58223; formula C9H11N2O12P2, charge -3; SMILES O=c1ccn([C@@H]2O[C@H](COP(=O)([O-])OP(=O)([O-])[O-])[C@@H](O)[C@H]2O)c(=O)[nH]1
- H(+) [hydron]: CHEBI:15378; formula H, charge 1; SMILES [H+]
Reaction SMILES (left to right): [H][C@@]12CC=C3C(C)(C)[C@@H](O[C@@H]4O[C@H](CO)[C@@H](O)[C@H](O)[C@H]4O)CC[C@@]3([H])[C@]1(C)[C@H](O)C[C@@]1(C)[C@@]2(C)CC[C@]1([H])[C@H](C)CC[C@@H](O[C@@H]1O[C@H](CO)[C@@H](O)[C@H](O)[C@H]1O)C(C)(C)O.O=C1C=CN([C@@H]2O[C@H](COP(=O)([O-])OP(=O)([O-])O[C@H]3O[C@H](CO)[C@@H](O)[C@H](O)[C@H]3O)[C@@H](O)[C@H]2O)C(=O)N1>>[H][C@@]12CC=C3C(C)(C)[C@@H](O[C@@H]4O[C@H](CO)[C@@H](O)[C@H](O)[C@H]4O)CC[C@@]3([H])[C@]1(C)[C@H](O)C[C@@]1(C)[C@@]2(C)CC[C@]1([H])[C@H](C)CC[C@@H](O[C@@H]1O[C@H](CO)[C@@H](O)[C@H](O)[C@H]1O[C@@H]1O[C@H](CO)[C@@H](O)[C@H](O)[C@H]1O)C(C)(C)O.O=C1C=CN([C@@H]2O[C@H](COP(=O)([O-])OP(=O)([O-])[O-])[C@@H](O)[C@H]2O)C(=O)N1.[H+]
Status: approved, chemically balanced.

Literature: PMID:36248741
